octanedioyl-CoA + H2O = octanedioate + CoA + H(+)
Rhea reaction RHEA:40587

Left side:
- octanedioyl-CoA [octanedioyl-CoA(5−)]: CHEBI:76317; formula C29H43N7O19P3S, charge -5; SMILES CC(C)(COP(=O)([O-])OP(=O)([O-])OC[C@H]1O[C@@H](n2cnc3c(N)ncnc32)[C@H](O)[C@@H]1OP(=O)([O-])[O-])[C@@H](O)C(=O)NCCC(=O)NCCSC(=O)CCCCCCC(=O)[O-]
- H2O [water]: CHEBI:15377; formula H2O, charge 0; SMILES O
Right side:
- octanedioate [suberate(2−)]: CHEBI:76282; formula C8H12O4, charge -2; SMILES O=C([O-])CCCCCCC(=O)[O-]
- CoA [coenzyme A(4−)]: CHEBI:57287; formula C21H32N7O16P3S, charge -4; SMILES CC(C)(COP(=O)([O-])OP(=O)([O-])OC[C@H]1O[C@@H](n2cnc3c(N)ncnc32)[C@H](O)[C@@H]1OP(=O)([O-])[O-])[C@@H](O)C(=O)NCCC(=O)NCCS
- H(+) [hydron]: CHEBI:15378; formula H, charge 1; SMILES [H+]
Reaction SMILES (left to right): CC(C)(COP(=O)([O-])OP(=O)([O-])OC[C@H]1O[C@@H](N2C=NC3=C2N=CN=C3N)[C@H](O)[C@@H]1OP(=O)([O-])[O-])[C@@H](O)C(=O)NCCC(=O)NCCSC(=O)CCCCCCC(=O)[O-].[H]O[H]>>O=C([O-])CCCCCCC(=O)[O-].CC(C)(COP(=O)([O-])OP(=O)([O-])OC[C@H]1O[C@@H](N2C=NC3=C2N=CN=C3N)[C@H](O)[C@@H]1OP(=O)([O-])[O-])[C@@H](O)C(=O)NCCC(=O)NCCS.[H+]
Status: approved, chemically balanced.
Gene Ontology function: GO:0016289 acyl-CoA hydrolase activity
Specific form of: omega-dicarboxyl-CoA + H2O = a dicarboxylate + CoA + H(+) (RHEA:78267)

Enzymes curated in Swiss-Prot (3 proteins, 3 organisms):
- Mus musculus (Mouse): Acot8, Acyl-coenzyme A thioesterase 8 (P58137; physiological direction left-to-right; experimental; PMID:16141203)
- Homo sapiens (Human): ACOT8, Acyl-coenzyme A thioesterase 8 (O14734; physiological direction left-to-right; by similarity)
- Rattus norvegicus (Rat): Acot8, Acyl-coenzyme A thioesterase 8 (Q8VHK0; physiological direction left-to-right; by similarity)

Literature: PMID:16141203
